Organism: Homo sapiens

Regulation collected from pathway and interaction resources:
NPPC (C-type natriuretic peptide) activates [this gene product] [CellCall, CellChatDB, CellTalkDB, EMBRACE, Fantom5, Guide2Pharma, HINT, HPMR, HPRD, KEGG, Ramilowski2015, STRING, Wang, connectomeDB2020, iTALK, scConnect; PMID 29934642, 11952095, 12709393, 1309330, 1660465, 1672777]
NPPA (Natriuretic peptides A) acts on [this gene product] [CellTalkDB, HINT, connectomeDB2020; PMID 32103204, 1309330, 1660465, 1672777]
NPPB (Natriuretic peptides B) activates [this gene product] [CellTalkDB, Fantom5, HINT, HPMR, Ramilowski2015, STRING, Wang, connectomeDB2020, iTALK; PMID 2570358, 1309330, 1660465, 1672777]
FAP (Prolyl endopeptidase FAP) acts on [this gene product] [Cellinker; PMID 21314817]
Signalling regulators without a cited paper, each activates [this gene product]: CNP [KEGG]
Signalling regulators without a cited paper, each inhibits [this gene product]: MIOS, MLXIPL [KEGG]

Intercellular roles and location: adhesion, cell adhesion, cell surface, extracellular, intracellular, plasma membrane, plasma membrane transmembrane, receptor, transmembrane, transmembrane predicted

Target: NPR2
Identifier: P20594
Protein name: Atrial natriuretic peptide receptor 2